Cyp26a1 (MGI:MGI:1096359)
GO-CAM causal activity model. Organism: Mus musculus.

Annotated activities:
- Cyp26a1 acts causally upstream of or within retinoic acid metabolic process (occurs in retina) [PMID 15531370]
- Cyp26a1 acts causally upstream of or within central nervous system development [PMID 17067568]
- Cyp26a1 acts causally upstream of or within retinoic acid catabolic process [PMID 10588879]
- Cyp26a1 acts causally upstream of or within retinoic acid receptor signaling pathway [PMID 17067568]
- Cyp26a1 acts causally upstream of or within anterior/posterior pattern specification [PMID 17067568]
- Cyp26a1 acts causally upstream of or within neural crest cell development [PMID 17067568]